The Urate Transporter (UAT) Family (TC 9.B.9)
=============================================

Transporter Classification Database family. Class 9: Incompletely Characterized Transport Systems; subclass 9.B: Putative transport proteins.

Several reports have p;rovided evidence for a putative urate transporter (UAT) function which was reported to catalyze the electrogenic efflux of urate from mammalian cells following degradation of the purine bases, adenine and guanine, to uric acid. A cDNA was isolated which encodes a protein of 322 amino acids. It is largely hydrophilic and is identical to a member of the family of galactose binding lectins, the galectins. The selective urate transport activity of the recombinant UAT was reconstituted in planar lipid bilayers. One report, based on bioinformatic studies, concluded that there are four TMSs (Leal-Pinto et al. 1999). Proline-derived quinoline formamide compounds are human urate transporter 1 inhibitors with potent uric acid-lowering activities (Li et al. 2024). Urate-lowering active peptides from hemp protein have been characterized (Liu et al. 2025).

Uric acid is the product of purine metabolism and its increased levels result in hyperuricemia (Xu et al. 2017). A number of epidemiological reports link hyperuricemia with multiple disorders, such as kidney diseases, cardiovascular diseases and diabetes. Expression and functional changes of urate transporters are associated with hyperuricemia. Uric acid transporters are divided into two categories: urate reabsorption transporters, including urate anion transporter 1 (URAT1), organic anion transporter 4 (OAT4) and glucose transporter 9 (GLUT9), and urate excretion transporetrs, including OAT1, OAT3, urate transporter (UAT), multidrug resistance protein 4 (MRP4/ABCC4), ABCG-2 and sodium-dependent phosphate transport protein (Xu et al. 2017). Long term high fructose diet induced metabolic syndrome with increased blood pressure and proteinuria in rats. Metabolic syndrome was associated with dual increase in renal glucose and uric acid transporters, including SGLT1, SGLT2, GLUT2, GLUT9 and UAT (Ng et al. 2018).

The proposed transport reaction catalyzed by UAT is:

urate (in) urate (out)